Subunit: AKR1C1
Organism: Homo sapiens

Complexes listed under this subunit:
AKR1C1 x2 [PDB; PDB:4yvp]